Aspartate carbamoyltransferase (gene PYRB, UniProt Q0BTZ5, HMDBP12444); also called Aspartate transcarbamylase, ATCase

Organism: Granulibacter bethesdensis CGDNIH1
EC: 2.1.3.2
Domains: OTCace (PF00185), OTCace_N (PF02729)

Associated metabolites
Carbamoyl

Pathways
Alanine, aspartate and glutamate metabolism (map00250); Biosynthesis of cofactors (map01240); Pyrimidine metabolism (map00240); UMP biosynthesis via de novo pathway

Gene Ontology
Biological process: cellular amino acid metabolic process; 'de novo' pyrimidine nucleobase biosynthetic process; 'de novo' UMP biosynthetic process
Molecular function: amino acid binding; aspartate carbamoyltransferase activity

References
PMID 17827295